MNXR172797: glutamate--tRNA ligase

Reaction: GluRS + L-glutamate = Enzyme-ligand complex
Not balanced or not checked.
Compounds:
- GluRS (MNXM1100161; sabiorkM:31019)
- L-glutamate (MNXM741173; chebi:29985), C5H8NO4, charge -1, SMILES [NH3+][C@@H](CCC(=O)[O-])C(=O)[O-]
- Enzyme-ligand complex (MNXM162296; sabiorkM:29030)
EC numbers: 6.1.1.17 (glutamate--tRNA ligase)

The same reaction in each source database:
- SABIO-RK 15007: L-Glutamate + GluRS = Enzyme-ligand complex
